Milrinone
organism not stated, Comparative Toxicogenomics Database, MeSH D020105

Effects on cell and tissue processes:
- [Milrinone co-treated with GCG protein] inhibits the reaction [Propranolol results in decreased regulation of blood pressure], in Arteries (PMID 7629900)
- [Milrinone co-treated with GCG protein] inhibits the reaction [Propranolol results in decreased regulation of heart rate], in Heart (PMID 7629900)
- [Milrinone co-treated with GCG protein] results in increased regulation of heart rate, in Heart (PMID 7629900)
